Lactose degradation in Streptococcus agalactiae serotype III (strain NEM316)

Class: Carbohydrate metabolism

Sub-pathway: D-galactose 6-phosphate and beta-D-glucose from lactose 6-phosphate
Step 1 of 1: 6-phospho-beta-galactosidase, gene lacG (gbs1329), UniProt Q8E4S2, EC 3.2.1.85
  a 6-phospho-beta-D-galactoside + H2O = D-galactose 6-phosphate + an alcohol [RHEA:24568]
  Evidence for the pathway: by sequence model
